Pathway figure: Metabolite concentrations and enzyme activities that were measured in several accessions of Arabidopsis thaliana () were mapped on a MetaCrop biochemical pathway (TCA cycle)
Paper: MetaCrop 2.0: managing and exploring information about crop plant metabolism. Falk Schreiber, et al. Nucleic Acids Res. 2012 Jan;40(Database issue):D1173-D1177. PMC3245004, F5
